Candidate Homo sapiens genes, from OCR of the figure and alias matching: CD36, FAS, LOX

Caption: Correlation network among processes with activity modified by both OEA and KDS-5104 treatments is shown. Each node depicts individual biological activity. Histograms represent means ± SEM of semiquantitative activity of biological functions according to treatments, based on the hierarchical PLS computation performed from the individual components, with letters a, b, and c the ANOVA significance threshold (P < 0.05). Node size represents the importance of the process to predict adipose tissue mass (based on VIP values of the PLS analysis). The edges represent the absolute Pearson coefficient ρ values among the nodes. Edge thickness represents the strength of the correlation among connected nodes. The correlation network was built on the maximum stringency calculated from the minimum structure displaying all nodes. The significance of the Pearson correlation coefficient was checked by false discovery rate with a q value of <0.05. This threshold corresponded to Pearson correlation ρ values of >0.701. By convention, pathway score values of the control mice were always positive, thus emphasizing the contrasting effect of treatments. Individual pathway components are displayed as a heat map sorted according to hierarchical clustering (red box, relative increase; green box, relative decrease [see supplementary material for significant levels across treatments). The asterisk indicates which individual components in the biological module weighs more in the biological score process and is more likely to predict adipose tissue fat pads mass (greatest VIP index of the PLS analysis). Adipose tissue mass is shown as means ± SEM of unit of variance. AT, adipose tissue; G, gene; B, biochemical; P, physiological; ep, epididymal; per, peritoneal; intest., upper intestine; muscle, gastrocnemius muscle; ES, endocannabinoid signaling; GM, glucose metabolism; LT, lipid transport; EI, energy intake; LG, lipogenesis.
Paper: Lipid transport function is the main target of oral oleoylethanolamide to reduce adiposity in high-fat-fed mice. Clémentine Thabuis, et al. J Lipid Res. 2011 Jul;52(7):1373-1382. PMC3111743, F6
Pathway figure: Correlation network among processes with activity modified by both OEA and KDS-5104 treatments is shown
